Compound: Spongouridine
KEGG compound C16745

Properties:
  Formula: C9H12N2O6
  Exact mass: 244.0695
  Mol weight: 244.20

Classification:
  Glycosides > N-glycosides

Cross-references:
  CAS: 3083-77-0
  PubChem: 96023269
  NIKKAJI: J14.430D
